Psmd13 (MGI:MGI:1345192)
GO-CAM causal activity model. Organism: Mus musculus.

Annotated activities:
- Psmd13 acts causally upstream of or within meiosis I [PMID 14561405]
Other statements:
- Psmd13 (part of proteasome regulatory particle) [PMID 10225435]